Pathway: IMP biosynthesis via de novo pathway
Organism: Sulfurovum sp. (strain NBC37-1)

Class: Purine metabolism

Sub-pathway: N(2)-formyl-N(1)-(5-phospho-D-ribosyl)glycinamide from N(1)-(5-phospho-D-ribosyl)glycinamide (formate route)
Step 1 of 1: Formate-dependent phosphoribosylglycinamide formyltransferase, gene purT (SUN_0155), UniProt A6Q6K6, EC 6.3.1.21
  N(1)-(5-phospho-beta-D-ribosyl)glycinamide + formate + ATP => N(2)-formyl-N(1)-(5-phospho-beta-D-ribosyl)glycinamide + ADP + phosphate + H(+) [RHEA:24829]
  Evidence for the pathway: by sequence model

Sub-pathway: 5-amino-1-(5-phospho-D-ribosyl)imidazole from N(2)-formyl-N(1)-(5-phospho-D-ribosyl)glycinamide
Step 1 of 2: Phosphoribosylformylglycinamidine synthase subunit PurL, gene purL (SUN_1565), UniProt A6QAK6, EC 6.3.5.3
  N(2)-formyl-N(1)-(5-phospho-beta-D-ribosyl)glycinamide + L-glutamine + ATP + H2O = 2-formamido-N(1)-(5-O-phospho-beta-D-ribosyl)acetamidine + L-glutamate + ADP + phosphate + H(+) [RHEA:17129]
  Location: Cytoplasm
  Function: Part of the phosphoribosylformylglycinamidine synthase complex involved in the purines biosynthetic pathway. Catalyzes the ATP-dependent conversion of formylglycinamide ribonucleotide (FGAR) and glutamine to yield formylglycinamidine ribonucleotide (FGAM) and glutamate. The FGAM synthase complex is composed of three subunits. PurQ produces an ammonia molecule by converting glutamine to glutamate. PurL transfers the ammonia molecule to FGAR to form FGAM in an ATP-dependent manner. PurS interacts with PurQ and PurL and is thought to assist in the transfer of the ammonia molecule from PurQ to PurL.
  Evidence for the pathway: by sequence model
